5Z-3-oxo-tetradec-5-enoyl-ACPs (cpd36936) in ModelSEED biochemistry

formula C25H50N2O9PRS, charge -2; SMILES *[NH2+][C@@H](COP(=O)([O-])OCC(C)(C)[C@@H](O)C(=O)NCCC(=O)NCCSC(=O)CC(=O)C/C=C\CCCCCCCC)C(*)=O

Synonyms: a (5Z)-3-oxo-tetradec-5-enoyl-[acp]; a 3-oxo-cis-delta5-tetradecenoyl-[acp]; a 3-oxo-cis-tetradec-5-enoyl-[acp]

MetaCyc 5Z-3-oxo-tetradec-5-enoyl-ACPs

Formed in:
- 9 H+ + Malonyl-acyl-carrierprotein- + 3Z-dodec-3-enoyl-ACPs <=> CO2 + ACP + 5Z-3-oxo-tetradec-5-enoyl-ACPs (rxn44589)
- NADP + 2 H+ + 3R-5Z-3-hydroxy-tetradec-5-enoyl-ACPs <=> NADPH + 5Z-3-oxo-tetradec-5-enoyl-ACPs (rxn46955)